Trio (trio Rho guanine nucleotide exchange factor)
Rattus norvegicus, PhosphoSitePlus regulatory sites

Protein type: Apoptosis; EC 2.7.11.1; GEF; GEF, misc.; KINASE; Kinase, protein; Protein kinase, CAMK; Protein kinase, Ser/Thr (non-receptor)
UniProt: NP_001101128

Modified sites with a known effect (1):
- Y2685 phosphorylation: LLNPNYIyDVPPEFV | function: activity, induced; molecular association, regulation | process: cell growth, induced; cytoskeletal reorganization; signaling pathway regulation | protein binding: DCC (induced) | note: netrin-1/DCC pathway; Rac1 activation induced;  regulates DCC surface expression in the growth cone of cortical neurons;  cortical axon extension | PMID 23230270
